Curated chemical-gene interactions, Comparative Toxicogenomics Database
Organism: Naja kaouthia

Effects on cell and tissue processes:
- the compound results in decreased phospholipase A2 activity (PMID 27571102)

Compound: varespladib methyl (MeSH C545088)
